CIAO2A (family with sequence similarity 96, member A)
Signalling relations curated in SPIKE. Organism: Homo sapiens.

- Interacts with: CIAO1 (Y2H) [PMID 16189514, 17145710]